Organism: Escherichia coli K-12 MG1655
General function: transport

Gene Ontology:
Function: integral component of membrane; plasma membrane; transport

Protein: Inner membrane protein YeeA (yeeA, b2008, UniProt P33011)